multiple organisms: enzymatic reactions outside pathways, EC 1.21

Source: MetaCyc

Reactions:
- 2,3-dichlorophenol + a reduced unknown electron carrier => 3-chlorophenol + chloride + an oxidized unknown electron carrier + H+ (EC 1.21.99.M3; RXN-10115)
   enzyme: 2,3-dichlorophenol reductive dehalogenase [Desulfitobacterium dehalogenans], encoded by cprA (Q9XD04)
- cannabinerolate + oxygen => cannabidiolate + hydrogen peroxide (EC 1.21.3.8; RXN-7866)
   enzyme: cannabidiolate synthase [Cannabis sativa], encoded by CBDAS (A6P6V9); cofactors: FAD
- 3-chloro-4-hydroxyphenylacetate + a reduced unknown electron carrier => (4-hydroxyphenyl)acetate + chloride + an oxidized unknown electron carrier + H+ (EC 1.21.99.M3; RXN-10112)
   enzyme: 3-chloro-4-hydroxyphnylacetate reductive dehalogenase [Desulfitobacterium dehalogenans], encoded by cprA (Q9XD04)
- oxygen + 2 columbamine => 2 H2O + 2 berberine (EC 1.21.3.2; COLUMBAMINE-OXIDASE-RXN)
   enzyme: berberine synthase, gene not recorded; inhibited by o-phenanthroline, cyanide
- 2,3,5,6-tetrachlorohydroquinone + 2 glutathione => 2,3,6-trichlorohydroquinone + chloride + glutathione disulfide (EC 1.21.4.5; TECH1REDHAL-RXN)
   enzyme: tetrachlorohydroquinone reductive dehalogenase [Sphingobium chlorophenolicum], encoded by pcpC (Q03520)
- 3 S-adenosyl-L-methionine + magnesium-protoporphyrin IX 13-monomethyl ester + H2O => 3,8-divinyl protochlorophyllide a + 3 5'-deoxyadenosine + 3 L-methionine + 4 H+ (EC 1.21.98.3; RXN-13852)
   enzyme: anaerobic magnesium-protoporphyrin IX monomethyl ester cyclase [Rhodobacter capsulatus], encoded by bchE (RCAP_rcc00669)
- 2,4-dichlorophenol + a reduced unknown electron carrier => 4-chlorophenol + chloride + an oxidized unknown electron carrier + H+ (EC 1.21.99.M3; RXN-10116)
   enzyme: 2,4-dichlorophenol reductive dehalogenase [Desulfitobacterium dehalogenans], encoded by cprA (Q9XD04)
- 2,3,6-trichlorohydroquinone + 2 glutathione => 2,6-dichlorohydroquinone + chloride + glutathione disulfide + H+ (EC 1.21.4.5; TECH2REDHAL-RXN)
   enzyme: 2,3,6-trichlorohydroquinone reductive dehalogenase [Sphingobium chlorophenolicum], encoded by pcpC (Q03520)
- cannabinerolate + an oxidized unknown electron carrier => cannabichromenate + a reduced unknown electron carrier (EC 1.21.99.-; RXN-7868)
   enzyme: cannabichromenate synthase, gene not recorded (protein CBCA synthase subunit); inhibited by FMN, hydrogen peroxide
- 2-chlorophenol + a reduced unknown electron carrier => phenol + chloride + an oxidized unknown electron carrier + H+ (EC 1.21.99.M3; RXN-10113)
   enzyme: 2-chlorophenol reductive dehalogenase [Desulfitobacterium dehalogenans], encoded by cprA (Q9XD04)
- 1,1,-dichloroethene + a reduced unknown electron carrier => chloroethene + chloride + an oxidized unknown electron carrier + H+ (EC 1.21.99.M1; RXN-17953)
   enzyme: 1,1-dichloroethene-reductive dehalogenase, gene not recorded (protein trichloroethene reductive dehalogenase)
   enzyme: enzyme [Dehalococcoides mccartyi], encoded by tceA; located in plasma membrane (sensu Gram-positive Bacteria)
- 2,6-dichlorophenol + a reduced unknown electron carrier => 2-chlorophenol + chloride + an oxidized unknown electron carrier (EC 1.21.99.M3; RXN-10114)
   enzyme: 2,6-dichlorophenol reductive dehalogenase [Desulfitobacterium dehalogenans], encoded by cprA (Q9XD04)
- 2,5-dichlorophenol + a reduced unknown electron carrier => 3-chlorophenol + chloride + an oxidized unknown electron carrier (EC 1.21.99.M3; RXN-10111)
   enzyme: 2,5-dichlorophenol reductive dehalogenase [Desulfitobacterium dehalogenans], encoded by cprA (Q9XD04); cofactors: a [3Fe-4S] iron-sulfur cluster, a [4Fe-4S] iron-sulfur cluster, adenosylcobalamin
